RPL14 (ribosomal protein L14)
Signalling relations curated in SPIKE. Organism: Homo sapiens.

- Member of: Ribosomal proteins (family); 60S ribosomal complex (complex)
- Interacts with: MAP3K1 (Y2H) [PMID 14743216, 17145710]; MAP3K14 (Y2H) [PMID 14743216, 17145710]; STAU1 (Y2H) [PMID 17145710]; RBM10 (IP) [PMID 16713569]; PHLDA1 (IP) [PMID 16189514]